RHEA:72443: (E)-feruloyl-AMP + CoA = (E)-feruloyl-CoA + AMP + H(+)

Left side:
- (E)-feruloyl-AMP [trans-feruloyl-AMP(1−)]: CHEBI:192350; formula C20H21N5O10P, charge -1; SMILES COc1cc(/C=C/C(=O)OP(=O)([O-])OC[C@H]2O[C@@H](n3cnc4c(N)ncnc43)[C@H](O)[C@@H]2O)ccc1O
- CoA [coenzyme A(4−)]: CHEBI:57287; formula C21H32N7O16P3S, charge -4; SMILES CC(C)(COP(=O)([O-])OP(=O)([O-])OC[C@H]1O[C@@H](n2cnc3c(N)ncnc32)[C@H](O)[C@@H]1OP(=O)([O-])[O-])[C@@H](O)C(=O)NCCC(=O)NCCS
Right side:
- (E)-feruloyl-CoA [trans-feruloyl-CoA(4−)]: CHEBI:87305; formula C31H40N7O19P3S, charge -4; SMILES COc1cc(/C=C/C(=O)SCCNC(=O)CCNC(=O)[C@H](O)C(C)(C)COP(=O)([O-])OP(=O)([O-])OC[C@H]2O[C@@H](n3cnc4c(N)ncnc43)[C@H](O)[C@@H]2OP(=O)([O-])[O-])ccc1O
- AMP [adenosine 5'-monophosphate(2−)]: CHEBI:456215; formula C10H12N5O7P, charge -2; SMILES Nc1ncnc2c1ncn2[C@@H]1O[C@H](COP(=O)([O-])[O-])[C@@H](O)[C@H]1O
- H(+) [hydron]: CHEBI:15378; formula H, charge 1; SMILES [H+]
Reaction SMILES (left to right): COC1=CC(/C=C/C(=O)OP(=O)([O-])OC[C@H]2O[C@@H](N3C=NC4=C3N=CN=C4N)[C@H](O)[C@@H]2O)=CC=C1O.CC(C)(COP(=O)([O-])OP(=O)([O-])OC[C@H]1O[C@@H](N2C=NC3=C2N=CN=C3N)[C@H](O)[C@@H]1OP(=O)([O-])[O-])[C@@H](O)C(=O)NCCC(=O)NCCS>>COC1=C(O)C=CC(/C=C/C(=O)SCCNC(=O)CCNC(=O)[C@H](O)C(C)(C)COP(=O)([O-])OP(=O)([O-])OC[C@H]2O[C@@H](N3C=NC4=C3N=CN=C4N)[C@H](O)[C@@H]2OP(=O)([O-])[O-])=C1.NC1=NC=NC2=C1N=CN2[C@@H]1O[C@H](COP(=O)([O-])[O-])[C@@H](O)[C@H]1O.[H+]
Status: approved, chemically balanced.
Comment: RHEA:72443 part of RHEA:36251
Specific form of: an acyl-AMP + CoA = an acyl-CoA + AMP + H(+) (RHEA:56904)

Enzymes curated in Swiss-Prot (10 proteins, 3 organisms):
- Nicotiana tabacum (Common tobacco): 4CL2, 4-coumarate--CoA ligase 2 (O24146; physiological direction left-to-right; experimental; PMID:26412334)
- Arabidopsis thaliana (Mouse-ear cress): 4CL1, 4-coumarate--CoA ligase 1 (Q42524; physiological direction left-to-right; curator inference; PMID:10417722); 4CLL6, 4-coumarate--CoA ligase-like 6 (Q84P24; physiological direction left-to-right; curator inference; PMID:24838974); 4CL4, 4-coumarate--CoA ligase 4 (Q9LU36; physiological direction left-to-right; curator inference; PMID:14769935); 4CL3, 4-coumarate--CoA ligase 3 (Q9S777; physiological direction left-to-right; curator inference; PMID:10417722)
- Oryza sativa subsp. japonica (Rice): 4CL1, 4-coumarate--CoA ligase 1 (P17814; physiological direction left-to-right; curator inference; PMID:21807887, PMID:23246835); 4CL2, 4-coumarate--CoA ligase 2 (Q42982; physiological direction left-to-right; curator inference; PMID:21807887, PMID:23246835); 4CL4, 4-coumarate--CoA ligase 4 (Q67W82; physiological direction left-to-right; curator inference; PMID:21807887, PMID:23246835); 4CL3, 4-coumarate--CoA ligase 3 (Q6ETN3; physiological direction left-to-right; curator inference; PMID:21807887, PMID:23246835); 4CL5, 4-coumarate--CoA ligase 5 (Q6ZAC1; physiological direction left-to-right; curator inference; PMID:21807887, PMID:23246835)

Literature: PMID:26412334
